Organism: Homo sapiens
Category: Metabolite Pathway / Drug Action

Compounds and other labels in the diagram
Rifapentine

Pathway: Rifapentine Drug Metabolism Action Pathway (SMP0143620, PW145288)